astressin-2B
Rattus norvegicus, Comparative Toxicogenomics Database, MeSH C528574

Astressin-2B results in increased secretion of protein alternative form:
- Pomc (PMID 12746300)

Astressin-2B results in decreased activity of protein:
- Ucn (PMID 12010772)

Interactions in context:
- astressin-2B promotes the reaction [Lipopolysaccharides results in increased secretion of IL6 protein] (PMID 12746300)
- astressin-2B promotes the reaction [Lipopolysaccharides results in increased secretion of TNF protein] (PMID 12746300)

Effects on cell and tissue processes:
- astressin-2B promotes the reaction [Cocaine results in decreased excitatory postsynaptic potential], in Prefrontal Cortex, Neurons (PMID 18184795)
